neutrophil cytosolic factor 2
KEGG ortholog K08010
Symbol: NCF2, P67PHOX

Pathways
  Phagosome (map04145)
  Osteoclast differentiation (map04380)
  Neutrophil extracellular trap formation (map04613)
  Leukocyte transendothelial migration (map04670)
  Prion disease (map05020)
  Leishmaniasis (map05140)
  Chemical carcinogenesis - reactive oxygen species (map05208)
  Diabetic cardiomyopathy (map05415)
  Lipid and atherosclerosis (map05417)
  Fluid shear stress and atherosclerosis (map05418)

Diseases
  Chronic granulomatous disease (H00098)

Functional classification
  KEGG Orthology (KO) > Brite Hierarchies > Protein families: genetic information processing > Membrane trafficking
  Membrane trafficking > Others > NADPH oxidases (Nox) and associated proteins > Nox associated proteins

Genes in model organisms
  Homo sapiens (human): NCF2
  Mus musculus (house mouse): Ncf2
  Rattus norvegicus (rat): Ncf2
  Danio rerio (zebrafish): ncf2

Cross-references
  GO: 0016175

References
  Sumimoto H. Structure, regulation and evolution of Nox-family NADPH oxidases that produce reactive oxygen species. FEBS J 275:3249-77 (2008) doi:10.1111/j.1742-4658.2008.06488.x
  Yoshida L et al. Expression of a p67(phox) homolog in Caco-2 cells giving O(2)(-)-reconstituting ability to cytochrome b(558) together with recombinant p47(phox). Biochem Biophys Res Commun 296:1322-8 (2002) doi:10.1016/S0006-291X(02)02059-4
